Caption: Chronic injury and development of interstitial fibrosis and tubular atrophy (IF/TA). Continuous activation of myofibroblasts cause excessive deposition of extracellular matrix (ECM). Given enough time, the dense, fibrotic ECM perpetuates myofibroblast activation. Tubular dedifferentiation is impeded by cell senescence and apoptosis. Pathways such as the platelet-derived growth factor (PDGF) and the transforming growth factor (TGF-ß) SMAD2/3 pathway play a key role in myofibroblast activation and therefore represent promising drug targets. TNF-α, tumor necrosis factor; IL-6, Interleukin 6; IL-1β, interleukin 1β. Created with BioRender.com.
Paper: Shifting Paradigms for Suppressing Fibrosis in Kidney Transplants: Supplementing Perfusion Solutions With Anti-fibrotic Drugs. L. Leonie van Leeuwen, et al. Front Med (Lausanne). 2021;8:806774. PMC8784659, F5
Pathway figure: Shifting Paradigms for Suppressing Fibrosis in Kidney Transplants: Supplementing Perfusion Solutions With Anti-fibrotic Drugs
